4-(phosphonooxy)threonine:NAD oxidoreductase
KEGG reaction R05837

Equation
O-Phospho-4-hydroxy-L-threonine + NAD+ <=> 3-Amino-2-oxopropyl phosphate + NADH + H+ + CO2

Compounds
NAD+ (C00003, C21H28N7O14P2)
NADH (C00004, C21H29N7O14P2)
CO2 (C00011, CO2)
H+ (C00080, H)
O-Phospho-4-hydroxy-L-threonine (C06055, C4H10NO7P)
3-Amino-2-oxopropyl phosphate (C11638, C3H8NO5P)

Substrate-product pairs
NAD+ / NADH (RC00001)
O-Phospho-4-hydroxy-L-threonine / 3-Amino-2-oxopropyl phosphate (RC01475)

Enzymes
4-hydroxythreonine-4-phosphate dehydrogenase (EC 1.1.1.262)

Orthologs
4-hydroxythreonine-4-phosphate dehydrogenase (pdxA, K00097): E. coli pdxA

Comment
two-step reaction (see R05681+R07406)

Cross-references
RHEA: 32278
